Organism: Arabidopsis thaliana
Source: ATRM (Arabidopsis Transcriptional Regulatory Map)

Activated targets (1):
- HSFA2 (AT2G26150), heat shock transcription factor A2: PMID 21471117

Regulon: HSFA1E regulon
Regulator gene: AT3G02990, heat shock transcription factor A1E
